Organism: Homo sapiens
Source: CollecTRI2
Regulator class: DNA-binding transcription factor
Content: signed links from curated resources and from text mining of abstracts (ExTRI2); counts in brackets are statements of an increase or a decrease

Activated targets (57):
- HMGB1 (high mobility group box 1): ExTRI2 (2 up, 0 down); PMID 37946371
- MTOR (mechanistic target of rapamycin kinase): ExTRI2; PMID 29050229
- CGN (cingulin): ExTRI2; PMID 33293429
- IL6 (interleukin 6): ExTRI2 (2 up, 0 down); PMID 18475289, 21948981
- MMP7 (matrix metallopeptidase 7): ExTRI2; PMID 24874735
- AIRE (autoimmune regulator): ExTRI2; PMID 16890195
- NOS2 (nitric oxide synthase 2): ExTRI2 (10 up, 0 down); PMID 11036073, 32185234, 20689519, 35607962, 29691435
- EHF (ETS homologous factor): ExTRI2, GEREDB (2 up, 0 down); PMID 18475289
- CD44 (CD44 molecule (IN blood group)): ExTRI2 (2 up, 0 down); PMID 37832805
- RAD51 (RAD51 recombinase): ExTRI2 (2 up, 0 down); PMID 32814472, 37702443
- CCL20 (C-C motif chemokine ligand 20): ExTRI2, NTNU Curated (3 up, 0 down); PMID 12414801
- TIMP3 (TIMP metallopeptidase inhibitor 3): ExTRI2, TRRUST (2 up, 0 down); PMID 12407165
- LYZ (lysozyme): ExTRI2, GEREDB (2 up, 0 down); PMID 17905856
- NTN1 (netrin 1): ExTRI2; PMID 37922311
- PKMYT1 (protein kinase, membrane associated tyrosine/threonine 1): ExTRI2; PMID 36988891
- TGFBR2 (transforming growth factor beta receptor 2): ExTRI2, GOA, NTNU Curated (17 up, 0 down); PMID 11893733, 9417054, 14976186, 10644990, 11313868, 14582709, 17408644, 20079749 and 1 more
- SPRR1B (small proline rich protein 1B): ExTRI2, TRRUST, SIGNOR, GEREDB (6 up, 0 down); PMID 12682075, 27667567
- HLA-C (major histocompatibility complex, class I, C): ExTRI2 (3 up, 0 down); PMID 33622787
- GRHL3 (grainyhead like transcription factor 3): ExTRI2 (2 up, 0 down); PMID 31404945, 24374157
- CCND1 (cyclin D1): ExTRI2 (4 up, 0 down); PMID 24874735, 29050229, 33144684, 29187433
- CASP3 (caspase 3): ExTRI2; PMID 27350582
- NOTCH3 (notch receptor 3): ExTRI2, IntAct; PMID 26977885
- NFKB1 (nuclear factor kappa B subunit 1): ExTRI2; PMID 23687337
- CLDN7 (claudin 7): ExTRI2, TRRUST, GEREDB (5 up, 0 down); PMID 17060315, 20566751
- AQP2 (aquaporin 2): ExTRI2 (3 up, 1 down); PMID 31681015, 28215940, 34308668
- MMP13 (matrix metallopeptidase 13): ExTRI2, NTNU Curated (11 up, 0 down); PMID 22158614, 29691435, 27310669, 34250664, 23417678
- FN1 (fibronectin 1): ExTRI2; PMID 29523781
- JUN (Jun proto-oncogene, AP-1 transcription factor subunit): ExTRI2; PMID 24874735
- GOLM1 (golgi membrane protein 1): ExTRI2 (3 up, 0 down); PMID 25530841
- BCL2L1 (BCL2 like 1): ExTRI2; PMID 33144684
- MYC (MYC proto-oncogene, bHLH transcription factor): ExTRI2; PMID 24874735
- MARK4 (microtubule affinity regulating kinase 4): ExTRI2; PMID 32439949
- EGFR (epidermal growth factor receptor): ExTRI2 (4 up, 0 down); PMID 23723125, 37345534, 26227488, 1651323
- FOLH1 (folate hydrolase 1): ExTRI2; PMID 10506207
- AKT1 (AKT serine/threonine kinase 1): ExTRI2; PMID 32814472
- IGF1 (insulin like growth factor 1): ExTRI2 (3 up, 0 down); PMID 35695065
- CTNNB1 (catenin beta 1): ExTRI2 (3 up, 0 down); PMID 24874735
- BAX (BCL2 associated X, apoptosis regulator): ExTRI2; PMID 27350582
- ANGPT1 (angiopoietin 1): ExTRI2 (5 up, 0 down); PMID 14715662
- VEGFA (vascular endothelial growth factor A): ExTRI2 (3 up, 0 down); PMID 24874735, 35695065
- MIR182 (microRNA 182): ExTRI2 (2 up, 0 down); PMID 36817393
- CCL8 (C-C motif chemokine ligand 8): ExTRI2; PMID 35792833
- PTK2B (protein tyrosine kinase 2 beta): ExTRI2; PMID 32814472
- TGFB1 (transforming growth factor beta 1): NTNU Curated; PMID 10644990
- ICAM1 (intercellular adhesion molecule 1): ExTRI2; PMID 26185364
- CDH2 (cadherin 2): ExTRI2; PMID 29523781
- IL12B (interleukin 12B): ExTRI2; PMID 21948981
- AVPR2 (arginine vasopressin receptor 2): ExTRI2; PMID 28215940
- SPRR2A (small proline rich protein 2A): ExTRI2, TRRUST, GOA, SIGNOR, GEREDB, DoRothEA_A (10 up, 0 down); PMID 10773884, 10891534, 10506207, 9234700, 12624109
- EGR1 (early growth response 1): ExTRI2, GEREDB, NTNU Curated (3 up, 0 down); PMID 19074849
- ERBB2 (erb-b2 receptor tyrosine kinase 2): ExTRI2, NTNU Curated (15 up, 0 down); PMID 12713734, 23723125, 30365150, 23464919, 35963541, 9129154, 12242338, 29187433 and 6 more
- IRF6 (interferon regulatory factor 6): ExTRI2; PMID 31019894
- SLC44A4 (solute carrier family 44 member 4): ExTRI2 (5 up, 0 down); PMID 31639155, 25715703, 28931541, 33759569
- ID2 (inhibitor of DNA binding 2): ExTRI2; PMID 15809228
- PTGS2 (prostaglandin-endoperoxide synthase 2): ExTRI2, TRRUST, NTNU Curated (8 up, 4 down); PMID 15794755, 29691435, 27313839, 35607962
- GEM (GTP binding protein overexpressed in skeletal muscle): ExTRI2 (2 up, 0 down); PMID 36988891
- LCN2 (lipocalin 2): ExTRI2 (3 up, 0 down); PMID 27222093

Repressed targets (25):
- UBE2CP3 (ubiquitin conjugating enzyme E2 C pseudogene 3): ExTRI2; PMID 34274947, 37117272
- AR (androgen receptor): ExTRI2 (0 up, 3 down); PMID 23435425
- NANOG (Nanog homeobox): ExTRI2 (0 up, 4 down); PMID 33865902
- SOX9 (SRY-box transcription factor 9): ExTRI2; PMID 34250664
- POU5F1 (POU class 5 homeobox 1): ExTRI2, NTNU Curated (0 up, 6 down); PMID 24971534
- CDH1 (cadherin 1): ExTRI2 (0 up, 2 down); PMID 29523781
- GJA1 (gap junction protein alpha 1): ExTRI2; PMID 36595497
- PIK3C2B (phosphatidylinositol-4-phosphate 3-kinase catalytic subunit type 2 beta): ExTRI2 (0 up, 2 down); PMID 35199247
- WT1 (WT1 transcription factor): ExTRI2; PMID 31150422
- LGALS4 (galectin 4): ExTRI2; PMID 27310669
- ETS1 (ETS proto-oncogene 1, transcription factor): ExTRI2; PMID 28247944
- COL2A1 (collagen type II alpha 1 chain): ExTRI2, NTNU Curated (0 up, 11 down); PMID 18044710, 27310669
- MMP9 (matrix metallopeptidase 9): ExTRI2, TRRUST, GEREDB (0 up, 3 down); PMID 18302674
- MIR144 (microRNA 144): ExTRI2; PMID 35616822
- CLDN4 (claudin 4): ExTRI2 (2 up, 1 down); PMID 36840413, 34354393
- KLF12 (KLF transcription factor 12): ExTRI2; PMID 32194747
- FOS (Fos proto-oncogene, AP-1 transcription factor subunit): ExTRI2; PMID 36595497
- ZEB2 (zinc finger E-box binding homeobox 2): ExTRI2 (1 up, 1 down); PMID 33293429, 28247944, 35616822
- ESR1 (estrogen receptor 1): ExTRI2 (0 up, 5 down); PMID 26920025
- ERRFI1 (ERBB receptor feedback inhibitor 1): ExTRI2; PMID 25753424
- ZEB1 (zinc finger E-box binding homeobox 1): ExTRI2 (3 up, 4 down); PMID 33618713, 29523781, 28247944, 35616822, 30148686
- BCL2 (BCL2 apoptosis regulator): ExTRI2; PMID 27350582
- KRT4 (keratin 4): ExTRI2, TRRUST, SIGNOR (0 up, 6 down); PMID 10773884
- TSHR (thyroid stimulating hormone receptor): ExTRI2; PMID 36817393
- FOXA1 (forkhead box A1): ExTRI2 (1 up, 1 down); PMID 24374157, 23266329

Targets with no sign in the literature, given a positive sign by the database's default rules (18):
- ALOX5 (arachidonate 5-lipoxygenase): ExTRI2; PMID 33293429
- KRT8 (keratin 8): ExTRI2; PMID 10891534
- GNAI1 (G protein subunit alpha i1): ExTRI2; PMID 19061637
- PRR9 (proline rich 9): NTNU Curated; PMID 22307044, 22327739
- AGR2 (anterior gradient 2, protein disulphide isomerase family member): ExTRI2; PMID 36329620
- EREG (epiregulin): ExTRI2; PMID 37345534
- SPRR3 (small proline rich protein 3): TRRUST; PMID 9889002
- RIPK4 (receptor interacting serine/threonine kinase 4): ExTRI2; PMID 27667567
- LGR4 (leucine rich repeat containing G protein-coupled receptor 4): ExTRI2; PMID 32980127
- MET (MET proto-oncogene, receptor tyrosine kinase): ExTRI2; PMID 10506207
- ITGB6 (integrin subunit beta 6): ExTRI2; PMID 36840413
- SPRR1A (small proline rich protein 1A): TRRUST; PMID 9733767
- HNF4A (hepatocyte nuclear factor 4 alpha): ExTRI2; PMID 32332020
- NOTCH1 (notch receptor 1): ExTRI2; PMID 34562599
- CDC25B (cell division cycle 25B): ExTRI2; PMID 36840413
- UBE2V1 (ubiquitin conjugating enzyme E2 V1): ExTRI2; PMID 10391676
- AURKA (aurora kinase A): ExTRI2; PMID 36840413
- CXCL16 (C-X-C motif chemokine ligand 16): ExTRI2; PMID 33293429

Regulator: ELF3 (E74 like ETS transcription factor 3)
